Organism: Agathobacter rectalis (strain ATCC 33656 / DSM 3377 / JCM 17463 / KCTC 5835 / VPI 0990) (Eubacterium rectale)

Member: UDP-N-acetylenolpyruvoylglucosamine reductase, gene murB (EUBREC_0696), UniProt C4ZEG7, EC 1.3.1.98
  UDP-N-acetyl-alpha-D-muramate + NADP(+) = UDP-N-acetyl-3-O-(1-carboxyvinyl)-alpha-D-glucosamine + NADPH + H(+) [RHEA:12248]
  Cofactors: FAD
  Location: Cytoplasm
  Function: Cell wall formation.
  Evidence for the pathway: by sequence model
Member: UDP-N-acetylmuramate--L-alanine ligase, gene murC (EUBREC_0450), UniProt C4ZBV1, EC 6.3.2.8
  UDP-N-acetyl-alpha-D-muramate + L-alanine + ATP = UDP-N-acetyl-alpha-D-muramoyl-L-alanine + ADP + phosphate + H(+) [RHEA:23372]
  Location: Cytoplasm
  Function: Cell wall formation.
  Evidence for the pathway: by sequence model

Pathway: peptidoglycan biosynthesis (cell wall biogenesis) in Agathobacter rectalis (strain ATCC 33656 / DSM 3377 / JCM 17463 / KCTC 5835 / VPI 0990) (Eubacterium rectale).
